A mathematical model

Component concentrations
  values: HCO3_int = 26 mM, HCO3_ext = 26 mM, Cl_int = 29 mM, Cl_ext = 114 mM
  EHCO3_int = HCO3_int * x_int / K_HCO3_int
  EHCO3_ext = HCO3_ext * x_ext / K_HCO3_ext
  ECl_int = Cl_int * x_int / K_Cl_int
  ECl_ext = Cl_ext * x_ext / K_Cl_ext
  d(HCO3_int)/dtime = 0
  d(HCO3_ext)/dtime = 0
  d(Cl_int)/dtime = 0
  d(Cl_ext)/dtime = 0

This is Weinstein_2000_AE1 (CellML model, repository biosimulations/biosimulations-physiome).

Publication: PMID 10894785

This is the CellML description of the Weinstein 2000 quantitative model of AE1 (Cl/HCO3 exchanger)
renal ion transport kidney medullary collecting duct